Pathway: L-valine biosynthesis
Organism: Acidiphilium cryptum (strain JF-5)

Class: Amino-acid biosynthesis

Sub-pathway: L-valine from pyruvate
Step 2 of 4: Ketol-acid reductoisomerase (NADP(+)), gene ilvC (Acry_2559), UniProt A5G1L8, EC 1.1.1.86
  (2R)-2,3-dihydroxy-3-methylbutanoate + NADP(+) = (2S)-2-acetolactate + NADPH + H(+) [RHEA:22068]
  (2R,3R)-2,3-dihydroxy-3-methylpentanoate + NADP(+) = (S)-2-ethyl-2-hydroxy-3-oxobutanoate + NADPH + H(+) [RHEA:13493]
  Cofactors: Mg(2+)
  Evidence for the pathway: by sequence model
Step 3 of 4: Dihydroxy-acid dehydratase, gene ilvD (Acry_1046), UniProt A5FXD0, EC 4.2.1.9
  (2R)-2,3-dihydroxy-3-methylbutanoate => 3-methyl-2-oxobutanoate + H2O [RHEA:24809]
  (2R,3R)-2,3-dihydroxy-3-methylpentanoate => (S)-3-methyl-2-oxopentanoate + H2O [RHEA:27694]
  Cofactors: [2Fe-2S] cluster, Mg(2+)
  Evidence for the pathway: by sequence model
